ZC155.4, Protein ZC155.4 (Caenorhabditis elegans)
=================================================

Lipid-related gene in the LIPID MAPS Proteome Database (LMP008169). Gene ID 175713. UniProt Q23244.

Synonyms: CELE_ZC155.4
GO function: glycerophosphodiester phosphodiesterase activity (IEA)
GO process: glycerol metabolic process (IEA); lipid metabolic process (IEA)
Domains: Glycerophosphoryl diester phosphodiesterase; PLC-like phosphodiesterase, TIM beta/alpha-barrel domain